Candidate Homo sapiens genes, from OCR of the figure and alias matching: TLR4, MYD88, IL6

Caption: Downregulation of NF-kB pathway by apigenin.
Paper: Pharmacological Properties of 4′, 5, 7-Trihydroxyflavone (Apigenin) and Its Impact on Cell Signaling Pathways. Rameesha Abid, et al. Molecules. 2022 Jul;27(13):4304. PMC9267958, F4
Pathway figure: Pharmacological Properties of 4′, 5, 7-Trihydroxyflavone (Apigenin) and Its Impact on Cell Signaling Pathways
